Organism: Rhodopseudomonas palustris (strain BisA53)

Sub-pathway: protoheme from protoporphyrin-IX
Step 1 of 1: Ferrochelatase, gene hemH (RPE_4807), UniProt Q07H58, EC 4.98.1.1
  heme b + 2 H(+) = protoporphyrin IX + Fe(2+) [RHEA:22584]
  Location: Cytoplasm
  Evidence for the pathway: by sequence model

Pathway: protoheme biosynthesis (porphyrin-containing compound metabolism) in Rhodopseudomonas palustris (strain BisA53).
